DNAH12 (Homo sapiens): relations recorded in Comparative Toxicogenomics Database
Gene-to-gene relations here were derived automatically, often by joining two papers through a shared chemical. They need not mean that one gene acts on the other.

DNAH12 is affected by 4,4'-sulfonyldiphenol [PMID 31601247]; CGP 52608 [PMID 28238834]; N(alpha)-methyl-L-tryptophan [PMID 31054353]; O-methyleugenol [PMID 32234424]; S-(1,2-dichlorovinyl)-L-cysteine [PMID 35811015]; acrylamide [PMID 32763439]; aflatoxin B1 [PMID 30157460]; aldehyde [PMID 25014914]; benzo[a]pyrene [PMID 21871943, 27901495, 30157460, 32234424]; bis(2-ethylhexyl) phthalate [PMID 31163220]; butanal [PMID 26079696]; butane-2,3-dione [PMID 30710127]; lipopolysaccharide [PMID 35811015]; pentanal [PMID 26079696]; pentane-2,3-dione [PMID 30710127]; propanal [PMID 26079696]; sodium arsenite [PMID 29301061]; tebuconazole [PMID 30458266]; valproic acid [PMID 28001369].
DNAH12 is in a complex with RORA.